MNXR192134: CMP-N-acetylneuraminate:lactosylceramide alpha-2,3-N-acetylneuraminyltransferase

Reaction: CMP (MNXM1103302) + GM3 (MNXM1371879) = CMP-N-acetyl-beta-neuraminate (MNXM1103953) + Lactosylceramide (MNXM1108012)
Not balanced or not checked.
Compounds:
- CMP (MNXM1103302; chebi:60377), C9H12N3O8P, charge -2, SMILES NC1=NC(=O)N([C@@H]2O[C@H](COP(=O)([O-])[O-])[C@@H](O)[C@H]2O)C=C1
- GM3 (MNXM1371879; keggC:C04730), C42H73N2O21*, charge 0, SMILES [*]C(=O)N[C@@H](CO[C@@H]1O[C@H](CO)[C@@H](O[C@@H]2O[C@H](CO)[C@H](O)[C@H](O[C@]3(C(=O)O)C[C@H](O)[C@@H](NC(C)=O)[C@H]([C@H](O)[C@H](O)CO)O3)[C@H]2O)[C@H](O)[C@H]1O)[C@H](O)/C=C/CCCCCCCCCCCCC
- CMP-N-acetyl-beta-neuraminate (MNXM1103953; chebi:57812), C20H29N4O16P, charge -2, SMILES CC(=O)N[C@H]1[C@H]([C@H](O)[C@H](O)CO)O[C@](OP(=O)([O-])OC[C@H]2O[C@@H](N3C=CC(N)=NC3=O)[C@H](O)[C@@H]2O)(C(=O)[O-])C[C@@H]1O
- Lactosylceramide (MNXM1108012; keggC:C01290), C31H56NO13*, charge 0, SMILES [*]C(=O)N[C@@H](CO[C@@H]1O[C@H](CO)[C@@H](O[C@@H]2O[C@H](CO)[C@H](O)[C@H](O)[C@H]2O)[C@H](O)[C@H]1O)[C@H](O)/C=C/CCCCCCCCCCCCC
EC numbers: 2.4.3.9 (lactosylceramide alpha-2,3-sialyltransferase)

The same reaction in each source database:
- KEGG R03488 (CMP-N-acetylneuraminate:lactosylceramide alpha-2,3-N-acetylneuraminyltransferase): CMP-N-acetylneuraminate + Lactosylceramide <=> CMP + GM3
